methylthioxylose transferase
KEGG ortholog K23176
Symbol: mtxT

Pathways:
* Lipoarabinomannan (LAM) biosynthesis (map00571)

Genes in model organisms:
* Mycobacterium tuberculosis H37Rv: Rv0541c

References:
* Angala SK et al. Biosynthesis of the Methylthioxylose Capping Motif of Lipoarabinomannan in Mycobacterium tuberculosis. ACS Chem Biol 12:682-691 (2017) PMID:28075556
